Enzyme: melilotate 3-monooxygenase
EC 1.14.13.4
Class: Oxidoreductases > Acting on paired donors, with incorporation or reduction of molecular oxygen > With NADH or NADPH as one donor, and incorporation of one atom of oxygen into the other donor
Systematic name: 3-(2-hydroxyphenyl)propanoate,NADH:oxygen oxidoreductase (3-hydroxylating)
Also called: 2-hydroxyphenylpropionate hydroxylase; melilotate hydroxylase; 2-hydroxyphenylpropionic hydroxylase; melilotic hydroxylase

## Reaction
- 3-(2-hydroxyphenyl)propanoate + NADH + H+ + O2 = 3-(2,3-dihydroxyphenyl)propanoate + NAD+ + H2O

## Reactions in KEGG
- 3-(2-Hydroxyphenyl)propanoate + Oxygen + NADH + H+ <=> 3-(2,3-Dihydroxyphenyl)propanoate + NAD+ + H2O (R03369)

## Substrates
- 3-(2-hydroxyphenyl)propanoate; NADH; H+; O2

## Products
- 3-(2,3-dihydroxyphenyl)propanoate; NAD+; H2O

## Pathways
- Phenylalanine metabolism (map00360)
- Metabolic pathways (map01100)
- Microbial metabolism in diverse environments (map01120)

## Comment
- A flavoprotein (FAD).

## History
- EC 1.14.13.4 created 1972

## References
- Levy CC. Melilotate hydroxylase. Purification of the enzyme and the nature of the prosthetic group. J Biol Chem 242:747-53 (1967) PMID:6017743
- Levy CC and Frost P. The metabolism of coumarin by a microorganism. V. Melilotate hydroxylase. J Biol Chem 241:997-1003 (1966) PMID:4285850
- Strickland S and Massey V. The purification and properties of the flavoprotein melilotate hydroxylase. J Biol Chem 248:2944-52 (1973) PMID:4348920
- Strickland S and Massey V. The mechanism of action of the flavoprotein melilotate hydroxylase. J Biol Chem 248:2953-62 (1973) PMID:4348921
